Pathway figure: Noscapine, an Emerging Medication for Different Diseases: A Mechanistic Review
Paper: Noscapine, an Emerging Medication for Different Diseases: A Mechanistic Review. Pouria Rahmanian-Devin, et al. Evid Based Complement Alternat Med. 2021;2021:8402517. PMC8648453, F2

Caption: Noscapine activates apoptosis in cancer cells by activating the C-jun N terminal kinase signalling pathway, inhibiting extracellular regulated kinase (ERK) signalling, and BCL-2 phosphorylation.
